E3 ubiquitin ligase: Paxip1 (PAX interacting (with transcription-activation domain) protein 1)
Species: Mus musculus
Database: UbiBrowser, known E3 ligase substrates
Description: E3 family: Other

Substrates (1):
- Pcna (proliferating cell nuclear antigen): PMID 22199232
